Organism: Escherichia coli K-12 MG1655
General function: lipopolysaccharide transport
Specific function: Together with LptD, is involved in the assembly of lipopolysaccharide (LPS) at the surface of the outer membrane. Required for the proper assembly of LptD. Binds LPS and may serve as the LPS recognition site at the outer membrane.

## Pathways
Lipopolysaccharide biosynthesis (PW000831); Lipopolysaccharide biosynthesis (ec00540)

## Gene Ontology
Function: cell outer membrane; Gram-negative-bacterium-type cell outer membrane assembly; lipopolysaccharide transport

Protein: LPS-assembly lipoprotein LptE (lptE, b0641, UniProt P0ADC1)